Pseudoazurin
KEGG compound C19926

Pathways:
  Nitrogen metabolism

Cross-references:
  PubChem:
